S-adenosyl-L-methionine biosynthesis in Leuconostoc citreum (strain KM20)

Class: Amino-acid biosynthesis

Sub-pathway: S-adenosyl-L-methionine from L-methionine
Step 1 of 1: S-adenosylmethionine synthase, gene metK (LCK_01370), UniProt B1N092, EC 2.5.1.6
  L-methionine + ATP + H2O = S-adenosyl-L-methionine + phosphate + diphosphate [RHEA:21080]
  Cofactors: Mg(2+), K(+)
  Location: Cytoplasm
  Evidence for the pathway: by sequence model
